MNXR187347: 3-oxo-C85-cis-methoxy-mycolate reductase

Reaction: a C85-cis-methoxy-mycolate-[pks13] + Acceptor = a reduced two electron carrier
Not balanced or not checked.
Compounds:
- a C85-cis-methoxy-mycolate-[pks13] (MNXM10859; metacycM:C85-cis-methoxy-mycolate-pks13), C85H167O3*, charge 0, SMILES [*]C(=O)C(CCCCCCCCCCCCCCCCCCCCCCCCCC)[C@H](O)CCCCCCCCCCCCCCCC1CC1CCCCCCCCCCCCCCCCC(OC)C(C)CCCCCCCCCCCCCCCCCC
- Acceptor (MNXM8975; keggC:C00028)
- a reduced two electron carrier (MNXM36; metacycM:Donor-H2), H4*, charge 0, SMILES [H][*]([H])([H])[H]

The same reaction in each source database:
- ModelSEED rxn47242 (3-oxo-C85-cis-methoxy-mycolate reductase): Acceptor + C85-cis-methoxy-mycolate-pks13 = Donor-H2
